A KEGG ortholog group

Pathways:
* Viral genome structure (map03230)
* Viral life cycle - HIV-1 (map03250)
* Virion - Human immunodeficiency virus (map03260)
* Human immunodeficiency virus 1 infection (map05170)

Networks:
* Human immunodeficiency virus 1 (HIV-1) (nt06161)
* CGAS-STING signaling (nt06520)
* HIV Vpu/Vif/Vpr to cGAS-STING signaling pathway (N00440)

Functional classification:
* KEGG Orthology (KO) > Brite Hierarchies > Viral protein families > Viral proteins
* Viral proteins > ssRNA-RT viruses > Human immunodeficiency virus

The ortholog described above: HIV virion infectivity factor
KEGG ortholog K22892
Symbol: vif

References:
* Andrew A and Strebel K. HIV-1 accessory proteins: Vpu and Vif. Methods Mol Biol 1087:135-58 (2014) doi:10.1007/978-1-62703-670-2_12
